akt signaling pathway
Signed pathway graph from BioCarta. Organism: Homo sapiens.

- GH/GH R is a complex of GHR, GH1
- GH/GH R activates or gives rise to (+) PI3K
- PI3K activates or gives rise to (+) PIP3
- I-kappa-B-alpha/RELA/p50/ubiquitin promotes (+) protein ubiquitination (process)
- NF-kappa-B promotes (+) cell survival (process)
- NF-kappa-B/I-kappa-B-alpha promotes (+) protein ubiquitination (process)
- PIP2 activates or gives rise to (+) PIP3
- PIP3 activates or gives rise to (+) PDPK1
- PDPK1 activates or gives rise to (+) AKT1
- PPP2CA activates or gives rise to (+) AKT1
- AKT1 activates or gives rise to (+) CHUK; BAD; Forkhead Transcription Factors; CASP9
- CASP9 promotes (+) cell survival (process); apoptosis (process)
- Forkhead Transcription Factors activates or gives rise to (+) Forkhead Transcription Factors
- Forkhead Transcription Factors activates transcription of (+) FASLG
- BAD promotes (+) apoptosis (process); cell survival (process)
- HSP90/AKT is a complex of HSPCA, AKT1
- CHUK promotes (+) protein ubiquitination (process)
- 14-3-3/Forkhead Transcription Factors is a complex of YWHAH, Forkhead Transcription Factors
- 14-3-3/Forkhead Transcription Factors promotes (+) cell survival (process)

Genes (11): AKT1, BAD, CASP9, CHUK, FASLG, GH1, GHR, PDPK1, PPP2CA, RELA, YWHAH